# Typhoid vaccine
KEGG drug D06261
Also called: Live attenuated typhoid vaccine; Vivotif (TN)

Efficacy
Active immunization (typhoid)

Diseases
Disease caused by Salmonella typhi.

Classification
Anatomical Therapeutic Chemical (ATC) classification > J ANTIINFECTIVES FOR SYSTEMIC USE > J07 VACCINES > J07A BACTERIAL VACCINES > J07AP Typhoid vaccines > J07AP01 Typhoid, oral, live attenuated

Comment
ATC code: J07AP01
Product: D06261<US>

Cross-references
PubChem: 47207919
